Pathway figure: Models for BaP metabolic utilization in A
Paper: Cytochrome P450 Monooxygenase-Mediated Metabolic Utilization of Benzo[a]Pyrene by Aspergillus Species. Erin M. Ostrem Loss, et al. mBio. 2019 May-Jun;10(3):e00558-19. PMC6538779, F6
Possible Homo sapiens genes, matched automatically to the figure's text: SIL1, PHKG1, PHKA1, PHKB, PHKA2, PHKG2, CALM1

Caption: Models for BaP metabolic utilization in A. nidulans. (A) BaP confers changes in energy generation pathways indicated by colored blocks. Upregulated DEGs are shown in yellow. Amino acids and other compounds found in greater quantity as a result of BaP treatment in WT but not ΔbapA strains are shown in yellow and white boxes, where yellow indicates statistical significance (P < 0.05). Blue boxes represent cellular components that significantly decrease as a result of BaP treatment in WT but not in ΔbapA strains (P < 0.05). (B) Proposed genetic pathway for the metabolic utilization of BaP in A. nidulans. Limited glucose and the VeA-VelB complex are associated with increased expression of bapA.
